Receptor: ITGAL
Organism: Homo sapiens
Protein name: Integrin alpha-L

Ligands in cell-cell communication lists:
ICAM1 (Intercellular adhesion molecule 1): listed by CellChatDB (via LIANA), CellChatDB v2, CellPhoneDB v5, CellTalkDB, ConnectomeDB2025, EMBRACE (via LIANA), HPMR (via LIANA), LRdb, NicheNet v1, NicheNet v2, OmniPath ligrecextra, Ramilowski 2015, Raredon 2019, connectomeDB2020, iTALK; ICAM signalling; cell-cell contact; Adhesion by ICAM; ligand-receptor; plasma membrane ligand; literature supported; stimulation; Cell-cell adhesion; PMID 23602662, 14507735, 11353828, 15728350, 11786177, 16595626, 11279101, 12526797, 16189514, 22956999, 29997244, 16354667, 12208882
ICAM5 (Intercellular adhesion molecule 5): listed by CellTalkDB, Cellinker (via LIANA), ConnectomeDB2025, EMBRACE (via LIANA), LIANA consensus, LRdb, NicheNet v1, NicheNet v2, OmniPath ligrecextra, Ramilowski 2015, connectomeDB2020, iTALK; plasma membrane ligand; literature supported; stimulation; PMID 10741396, 8995416, 18691975
ICAM3 (Intercellular adhesion molecule 3): listed by CellTalkDB, Cellinker (via LIANA), ConnectomeDB2025, LIANA consensus, LRdb, NicheNet v1, NicheNet v2, OmniPath ligrecextra, Ramilowski 2015, connectomeDB2020, iTALK; plasma membrane ligand; literature supported; PMID 15728350, 11353828, 7822326, 7905020, 17145710
ICAM4 (Intercellular adhesion molecule 4): listed by CellTalkDB, Cellinker (via LIANA), ConnectomeDB2025, LIANA consensus, LRdb, NicheNet v1, NicheNet v2, OmniPath ligrecextra, Ramilowski 2015, connectomeDB2020, iTALK; plasma membrane ligand; inferred from the human pair; literature supported; stimulation; PMID 10846180, 15355350
ICAM2 (Intercellular adhesion molecule 2): listed by CellTalkDB, ConnectomeDB2025, EMBRACE (via LIANA), LRdb, NicheNet v1, NicheNet v2, OmniPath ligrecextra, Ramilowski 2015, connectomeDB2020, iTALK; plasma membrane ligand; literature supported; stimulation; PMID 15023143, 11353828, 15728350
LYZ (Lysozyme C): listed by CellTalkDB, LRdb, NicheNet v2, OmniPath ligrecextra, Ramilowski 2015, iTALK; putative; PMID 32196115
F11R (Junctional adhesion molecule A): listed by ConnectomeDB2025, NicheNet v1, NicheNet v2; PMID 11812992, 15528364
ESM1 (Endothelial cell-specific molecule 1): listed by NicheNet v2, Qiao 2014
Chloride ion: listed by MetaLinksDB; metabolite binding; score 822
EDIL3 (EGF-like repeat and discoidin I-like domain-containing protein 3): listed by ConnectomeDB2025; inferred from the human pair; PMID 19008446
Glycerol: listed by MetaLinksDB; metabolite binding; score 800
ISG15 (Ubiquitin-like protein ISG15): listed by ConnectomeDB2025; PMID 29100055
ITGB2 (Integrin beta-2): listed by NicheNet v1; predicted
Isoflurane: listed by MetaLinksDB; metabolite binding; score 819
Lovastatin: listed by MetaLinksDB; metabolite binding; score 958
PTPRC (Receptor-type tyrosine-protein phosphatase C): listed by NicheNet v1; predicted
Sulfate: listed by MetaLinksDB; metabolite binding; score 800